Pathway: fatty acid biosynthesis
Organism: Paenarthrobacter aurescens (strain TC1)

Class: Lipid metabolism

Member: Acyl carrier protein, gene acpP (AAur_2437), UniProt A1R7F3
  Location: Cytoplasm
  Function: Carrier of the growing fatty acid chain in fatty acid biosynthesis.
  Evidence for the pathway: by sequence model
